Pcbp1: innate immunity interactions
Curated in InnateDB. Organism: Mus musculus.

Eed interacts with Pcbp1 (physical association). coimmunoprecipitation, stem cell, embryo, PMID 24457600; affinity chromatography technology, PMID 24457600